# WJH-C19
Type: synthetic organic

Targets:
phosphatidylinositol-4,5-bisphosphate 3-kinase catalytic subunit alpha [PIK3CA] (inhibitor, inhibition; pIC50 5.0; human; PMID 41628914)
receptor interacting serine/threonine kinase 1 [RIPK1] (inhibitor, inhibition, selective; pIC50 8.2; human; PMID 41628914)
receptor interacting serine/threonine kinase 2 [RIPK2] (inhibitor, inhibition; pIC50 6.0; human; PMID 41628914)
receptor interacting serine/threonine kinase 3 [RIPK3] (inhibitor, inhibition; pIC50 6.0; human; PMID 41628914)